PRKCA (protein kinase C, alpha)
Signalling relations curated in SPIKE. Organism: Homo sapiens.

- Member of: PRKC (family)
- Upstream: PDPK1 activates (+) PRKCA by phosphorylation [Biondi 2000, PMID 10698939]
- Upstream: CREB1 activates (+) PRKCA by transcription regulation. CREB1 TF target genes [Sherman 2010, PMID 20864035]
- Upstream: DAG activates (+) PRKCA [Nishizuka 1992, PMID 1411571]
- Upstream: Ca_2+ activates (+) PRKCA [Nishizuka 1992, PMID 1411571]
- Downstream: PRKCA regulates (effect not stated) VCL by phosphorylation [Ziegler 2002, PMID 11741957]
- Downstream: PRKCA activates (+) MAPK1 by indirect [Shatos 2009, PMID 19074803]
- Downstream: PRKCA activates (+) MAPK3 by indirect [Shatos 2009, PMID 19074803]
- Downstream: PRKCA inhibits (-) KIT by phosphorylation [Blume-Jensen 1995, PMID 7539802]
- Downstream: PRKCA activates (+) DVL2 by phosphorylation [Chen 2003, PMID 12958364]
- Downstream: PRKCA activates (+) PLD1 by phosphorylation [Han 2002, PMID 12429840]
- Downstream: PRKCA activates (+) RAF1 by phosphorylation [Kolch 1993, PMID 8321321]
- Interacts with: RPS6KA2 (IP) [PMID 16810323]; PDLIM7 (IP) [PMID 16713569]; YWHAZ (IP) [PMID 16713569]; DLG4 (IP) [PMID 16713569]; DVL2 [PMID 12958364]; GIPC1 (IP) [PMID 10911369]; RALBP1 [PMID 16087181]; BRAF (IP) [PMID 16810323]; PRKCE (IP) [PMID 16810323]; RAC1 [PMID 16628218]; DVL1 [PMID 17558396]; PATJ [PMID 17235357]; EGFR [PMID 12878187]; C1QBP (IP) [PMID 16713569]; NCF1 [PMID 17069809]; SEMG1 (IP) [PMID 16713569]; TYK2 (IP) [PMID 17290288]; TP53 (IP) [PMID 16713569]; TEP1 (IP) [PMID 16713569]; EIF2S1 (IP) [PMID 17290288]; JAK1 (IP) [PMID 17290288]